Quercetin Suppresses Human Glioblastoma Migration and Invasion via GSK3B/Beta-catenin/ZEB1 Signaling Pathway
Quercetin Suppresses Human Glioblastoma Migration and Invasion via GSK3β/β-catenin/ZEB1 Signaling Pathway. Bo Chen, et al. Front Pharmacol. 2022;13:963614. PMC9663482, F9

Schematic model. Quercetin suppresses invasion and metastasis via GSK-3β/β-catenin/ZEB1 induced EMT-like mesenchymal transition in human glioblastoma.

Possible Homo sapiens genes, matched automatically to the figure's text: GSK3B, CTNNB1, ZEB1
Possible Mus musculus genes, matched automatically to the figure's text: oh, Gsk3b, Ctnnb1, Zeb1
